Candidate Homo sapiens genes, from OCR of the figure and alias matching: C2, C7, C6

Caption: Summary of the major products formed from each pathway during the photooxidation of 3°_ApHN. Molecular formula in different colors are major products detected by FIGAERO–CIMS. The color code of products indicates different phases (i.e., whether products are detected in the gas phase only, particle phase only, or both phases), as denoted in the legend. Compounds shown in black represent the first-generation RO2 or alkoxyl radical from each pathway. Detailed mechanisms and the structures of each major product from each pathway are illustrated in Figures S6–S10
Paper: OH-Initiated Photooxidation
of Gas-Phase Atmospherically
Relevant Monoterpene-Derived Organic Nitrates. Yuchen Wang, et al. Environ Sci Technol. 2025 Dec 24;60(1). PMC12810238, F4
Pathway figure: The major products formed from each pathway during the photooxidation of 3°_ApHN
